General mechanism of ferroptosis associated with lipid, amino acid, and iron metabolism
Ferroptosis in Acute Central Nervous System Injuries: The Future Direction?. Lesang Shen, et al. Front Cell Dev Biol. 2020;8:594. PMC7373735, F1

General mechanism of ferroptosis associated with lipid, amino acid, and iron metabolism. The inactive Fe3+ is delivered into the cell by TFR1 and reduced to Fe2+ in the endosome. Then, DMT1 transports Fe2+ to the labile iron pool (LIP). Autophagic degradation of ferritin (ferritinophagy) releases Fe2+ from ferritin, which is mediated by NCOA4. Fe2+ produces lipid ROS via the Fenton reaction and through the LOX pathway. Moreover, ACSL4 is required to activate polyunsaturated fatty acid, especially AA and AdA, to AA/AdA-CoA, then LPCAT3 catalyzes these derivatives and membrane PEs to form AA/AdA-PE, which are further converted into pro-ferroptotic lipid peroxidation under the activity of iron-containing LOXs. In conclusion, the Fenton reaction and oxidation of lipids facilitate the generation of lipid ROS, thus leading to ferroptosis. The system xc- is a cystine/glutamate antiporter. Intracellular cystine is reduced to cysteine for the biosynthesis of GSH. GPX4 converts two GSH molecules to GSSG each catalytic cycle to reduce lipid hydroperoxides, and then GSSG can be recycled back via GSH reductase in an NADPH-dependent manner. Ferroptosis inducers inhibit the GPX4-GSH-cysteine axis, thus inhibiting the reduction of lipid ROS. AA/AdA, arachidonic acid or adrenic acid; AA/AdA-CoA, arachidonic acid or adrenic acid coenzyme A; AA/AdA-PE, arachidonic acid or adrenic acid-phosphatidylethanolamine; AA/AdA-OOH-PE, arachidonic acid or adrenic acid-hydroperoxides-phosphatidylethanolamine; AA/AdA-OH-PE, arachidonic acid or adrenic acid-hydroxides-phosphatidylethanolamine; ACSL4, acyl-CoA synthetase long-chain family member 4; BSO, buthionine sulfoximine; CoA, coenzyme A; Cp, ceruloplasmin; Cys, L-cysteine; DMT1, divalent metal transporter 1; Fer-1, ferrostatin-1; FPN, ferroportin; γ-GC, gamma-glutamylcysteine; γ-GCS, gamma-glutamylcysteine synthetase; Glu, L-glutamate; GPX4, glutathione peroxidase 4; GR, glutathione reductase; GS, glutathione synthetase; GSH, reduced glutathione; GSSG, di-glutathione; LIP, labile iron pool; Lip-1, liproxstatin-1; LOX, lipoxygenase; LPCAT3, lysophosphatidylcholine acyltransferase 3; NCOA4, nuclear receptor coactivator 4; PE, phosphatidylethanolamine; RSL3, RAS-selective lethal 3; STEAP3, 6-transmembrane epithelial antigen of the prostate 3; TF, transferrin; TFR1, transferrin receptor 1.

Automatic matches of the figure's words to Homo sapiens gene names (unchecked): CP, ADA, STEAP3, LPCAT3, LOX, NCOA4, GPX4
Automatic matches of the figure's words to Mus musculus gene names (unchecked): Cp, Ada, Steap3, Lpcat3, Lox, Ncoa4, gs, Gs, Gpx4
